# ICD-10 International Classification of Diseases (part 2 of 14)
KEGG BRITE hierarchy br08410

2. Neoplasms (C00-D48)
    C38.2  Malignant neoplasm: Posterior mediastinum
    C38.3  Malignant neoplasm: Mediastinum, part unspecified
    C38.4  Malignant neoplasm: Pleura
    C38.8  Malignant neoplasm: Overlapping lesion of heart, mediastinum and pleura
  C39  Malignant neoplasm of other and ill-defined sites in the respiratory system and intrathoracic organs
    C39.0  Malignant neoplasm: Upper respiratory tract, part unspecified
    C39.8  Malignant neoplasm: Overlapping lesion of respiratory and intrathoracic organs
    C39.9  Malignant neoplasm: Ill-defined sites within the respiratory system
C40-C41  Malignant neoplasms of bone and articular cartilage
  C40  Malignant neoplasm of bone and articular cartilage of limbs
    C40.0  Malignant neoplasm: Scapula and long bones of upper limb
    C40.1  Malignant neoplasm: Short bones of upper limb
    C40.2  Malignant neoplasm: Long bones of lower limb
    C40.3  Malignant neoplasm: Short bones of lower limb
    C40.8  Malignant neoplasm: Overlapping lesion of bone and articular cartilage of limbs
    C40.9  Malignant neoplasm: Bone and articular cartilage of limb, unspecified
  C41  Malignant neoplasm of bone and articular cartilage of other and unspecified sites
    C41.0  Malignant neoplasm: Bones of skull and face
    C41.1  Malignant neoplasm: Mandible
    C41.2  Malignant neoplasm: Vertebral column
    C41.3  Malignant neoplasm: Ribs, sternum and clavicle
    C41.4  Malignant neoplasm: Pelvic bones, sacrum and coccyx
    C41.8  Malignant neoplasm: Overlapping lesion of bone and articular cartilage
    C41.9  Malignant neoplasm: Bone and articular cartilage, unspecified
C43-C44  Melanoma and other malignant neoplasms of skin
  C43  Malignant melanoma of skin
    C43.0  Malignant neoplasm: Malignant melanoma of lip
    C43.1  Malignant neoplasm: Malignant melanoma of eyelid, including canthus
    C43.2  Malignant neoplasm: Malignant melanoma of ear and external auricular canal
    C43.3  Malignant neoplasm: Malignant melanoma of other and unspecified parts of face
    C43.4  Malignant neoplasm: Malignant melanoma of scalp and neck
    C43.5  Malignant neoplasm: Malignant melanoma of trunk
    C43.6  Malignant neoplasm: Malignant melanoma of upper limb, including shoulder
    C43.7  Malignant neoplasm: Malignant melanoma of lower limb, including hip
    C43.8  Malignant neoplasm: Overlapping malignant melanoma of skin
    C43.9  Malignant neoplasm: Malignant melanoma of skin, unspecified
  C44  Other malignant neoplasms of skin
    C44.0  Malignant neoplasm: Skin of lip
    C44.1  Malignant neoplasm: Skin of eyelid, including canthus
    C44.2  Malignant neoplasm: Skin of ear and external auricular canal
    C44.3  Malignant neoplasm: Skin of other and unspecified parts of face
    C44.4  Malignant neoplasm: Skin of scalp and neck
    C44.5  Malignant neoplasm: Skin of trunk
    C44.6  Malignant neoplasm: Skin of upper limb, including shoulder
    C44.7  Malignant neoplasm: Skin of lower limb, including hip
    C44.8  Malignant neoplasm: Overlapping lesion of skin
    C44.9  Malignant neoplasm: Malignant neoplasm of skin, unspecified
C45-C49  Malignant neoplasms of mesothelial and soft tissue
  C45  Mesothelioma
    C45.0  Mesothelioma of pleura
    C45.1  Mesothelioma of peritoneum
    C45.2  Mesothelioma of pericardium
    C45.7  Mesothelioma of other sites
    C45.9  Mesothelioma, unspecified
  C46  Kaposi sarcoma
    C46.0  Kaposi sarcoma of skin
    C46.1  Kaposi sarcoma of soft tissue
    C46.2  Kaposi sarcoma of palate
    C46.3  Kaposi sarcoma of lymph nodes
    C46.7  Kaposi sarcoma of other sites
    C46.8  Kaposi sarcoma of multiple organs
    C46.9  Kaposi sarcoma, unspecified
  C47  Malignant neoplasm of peripheral nerves and autonomic nervous system
    C47.0  Malignant neoplasm: Peripheral nerves of head, face and neck
    C47.1  Malignant neoplasm: Peripheral nerves of upper limb, including shoulder
    C47.2  Malignant neoplasm: Peripheral nerves of lower limb, including hip
    C47.3  Malignant neoplasm: Peripheral nerves of thorax
    C47.4  Malignant neoplasm: Peripheral nerves of abdomen
    C47.5  Malignant neoplasm: Peripheral nerves of pelvis
    C47.6  Malignant neoplasm: Peripheral nerves of trunk, unspecified
    C47.8  Malignant neoplasm: Overlapping lesion of peripheral nerves and autonomic nervous system
    C47.9  Malignant neoplasm: Peripheral nerves and autonomic nervous system, unspecified
  C48  Malignant neoplasm of retroperitoneum and peritoneum
    C48.0  Malignant neoplasm: Retroperitoneum
    C48.1  Malignant neoplasm: Specified parts of peritoneum
    C48.2  Malignant neoplasm: Peritoneum, unspecified
    C48.8  Malignant neoplasm: Overlapping lesion of retroperitoneum and peritoneum
  C49  Malignant neoplasm of other connective and soft tissue
    C49.0  Malignant neoplasm: Connective and soft tissue of head, face and neck
    C49.1  Malignant neoplasm: Connective and soft tissue of upper limb, including shoulder
    C49.2  Malignant neoplasm: Connective and soft tissue of lower limb, including hip
    C49.3  Malignant neoplasm: Connective and soft tissue of thorax
    C49.4  Malignant neoplasm: Connective and soft tissue of abdomen
    C49.5  Malignant neoplasm: Connective and soft tissue of pelvis
    C49.6  Malignant neoplasm: Connective and soft tissue of trunk, unspecified
    C49.8  Malignant neoplasm: Overlapping lesion of connective and soft tissue
    C49.9  Malignant neoplasm: Connective and soft tissue, unspecified
C50-C50  Malignant neoplasm of breast
  C50  Malignant neoplasm of breast
    C50.0  Malignant neoplasm: Nipple and areola
    C50.1  Malignant neoplasm: Central portion of breast
    C50.2  Malignant neoplasm: Upper-inner quadrant of breast
    C50.3  Malignant neoplasm: Lower-inner quadrant of breast
    C50.4  Malignant neoplasm: Upper-outer quadrant of breast
    C50.5  Malignant neoplasm: Lower-outer quadrant of breast
    C50.6  Malignant neoplasm: Axillary tail of breast
    C50.8  Malignant neoplasm: Overlapping lesion of breast
    C50.9  Malignant neoplasm: Breast, unspecified
C51-C58  Malignant neoplasms of female genital organs
  C51  Malignant neoplasm of vulva
    C51.0  Malignant neoplasm: Labium majus
    C51.1  Malignant neoplasm: Labium minus
    C51.2  Malignant neoplasm: Clitoris
    C51.8  Malignant neoplasm: Overlapping lesion of vulva
    C51.9  Malignant neoplasm: Vulva, unspecified
  C52  Malignant neoplasm of vagina
  C53  Malignant neoplasm of cervix uteri
    C53.0  Malignant neoplasm: Endocervix
    C53.1  Malignant neoplasm: Exocervix
    C53.8  Malignant neoplasm: Overlapping lesion of cervix uteri
    C53.9  Malignant neoplasm: Cervix uteri, unspecified
  C54  Malignant neoplasm of corpus uteri
    C54.0  Malignant neoplasm: Isthmus uteri
    C54.1  Malignant neoplasm: Endometrium
    C54.2  Malignant neoplasm: Myometrium
    C54.3  Malignant neoplasm: Fundus uteri
    C54.8  Malignant neoplasm: Overlapping lesion of corpus uteri
    C54.9  Malignant neoplasm: Corpus uteri, unspecified
  C55  Malignant neoplasm of uterus, part unspecified
  C56  Malignant neoplasm of ovary
  C57  Malignant neoplasm of other and unspecified female genital organs
    C57.0  Malignant neoplasm: Fallopian tube
    C57.1  Malignant neoplasm: Broad ligament
    C57.2  Malignant neoplasm: Round ligament
    C57.3  Malignant neoplasm: Parametrium
    C57.4  Malignant neoplasm: Uterine adnexa, unspecified
    C57.7  Malignant neoplasm: Other specified female genital organs
    C57.8  Malignant neoplasm: Overlapping lesion of female genital organs
    C57.9  Malignant neoplasm: Female genital organ, unspecified
  C58  Malignant neoplasm of placenta
C60-C63  Malignant neoplasms of male genital organs
  C60  Malignant neoplasm of penis
    C60.0  Malignant neoplasm: Prepuce
    C60.1  Malignant neoplasm: Glans penis
    C60.2  Malignant neoplasm: Body of penis
    C60.8  Malignant neoplasm: Overlapping lesion of penis
    C60.9  Malignant neoplasm: Penis, unspecified
  C61  Malignant neoplasm of prostate
  C62  Malignant neoplasm of testis
    C62.0  Malignant neoplasm: Undescended testis
    C62.1  Malignant neoplasm: Descended testis
    C62.9  Malignant neoplasm: Testis, unspecified
  C63  Malignant neoplasm of other and unspecified male genital organs
    C63.0  Malignant neoplasm: Epididymis
    C63.1  Malignant neoplasm: Spermatic cord
    C63.2  Malignant neoplasm: Scrotum
    C63.7  Malignant neoplasm: Other specified male genital organs
    C63.8  Malignant neoplasm: Overlapping lesion of male genital organs
    C63.9  Malignant neoplasm: Male genital organ, unspecified
C64-C68  Malignant neoplasms of urinary tract
  C64  Malignant neoplasm of kidney, except renal pelvis
  C65  Malignant neoplasm of renal pelvis
  C66  Malignant neoplasm of ureter
  C67  Malignant neoplasm of bladder
    C67.0  Malignant neoplasm: Trigone of bladder
    C67.1  Malignant neoplasm: Dome of bladder
    C67.2  Malignant neoplasm: Lateral wall of bladder
    C67.3  Malignant neoplasm: Anterior wall of bladder
    C67.4  Malignant neoplasm: Posterior wall of bladder
    C67.5  Malignant neoplasm: Bladder neck
    C67.6  Malignant neoplasm: Ureteric orifice
    C67.7  Malignant neoplasm: Urachus
    C67.8  Malignant neoplasm: Overlapping lesion of bladder
    C67.9  Malignant neoplasm: Bladder, unspecified
  C68  Malignant neoplasm of other and unspecified urinary organs
    C68.0  Malignant neoplasm: Urethra
    C68.1  Malignant neoplasm: Paraurethral gland
    C68.8  Malignant neoplasm: Overlapping lesion of urinary organs
    C68.9  Malignant neoplasm: Urinary organ, unspecified
C69-C72  Malignant neoplasms of eye, brain and other parts of central nervous system
  C69  Malignant neoplasm of eye and adnexa
    C69.0  Malignant neoplasm: Conjunctiva
    C69.1  Malignant neoplasm: Cornea
    C69.2  Malignant neoplasm: Retina
    C69.3  Malignant neoplasm: Choroid
    C69.4  Malignant neoplasm: Ciliary body
    C69.5  Malignant neoplasm: Lacrimal gland and duct
    C69.6  Malignant neoplasm: Orbit
    C69.8  Malignant neoplasm: Overlapping lesion of eye and adnexa
    C69.9  Malignant neoplasm: Eye, unspecified
  C70  Malignant neoplasm of meninges
    C70.0  Malignant neoplasm: Cerebral meninges
    C70.1  Malignant neoplasm: Spinal meninges
    C70.9  Malignant neoplasm: Meninges, unspecified
  C71  Malignant neoplasm of brain
    C71.0  Malignant neoplasm: Cerebrum, except lobes and ventricles
    C71.1  Malignant neoplasm: Frontal lobe
    C71.2  Malignant neoplasm: Temporal lobe
    C71.3  Malignant neoplasm: Parietal lobe
    C71.4  Malignant neoplasm: Occipital lobe
    C71.5  Malignant neoplasm: Cerebral ventricle
    C71.6  Malignant neoplasm: Cerebellum
    C71.7  Malignant neoplasm: Brain stem
    C71.8  Malignant neoplasm: Overlapping lesion of brain
    C71.9  Malignant neoplasm: Brain, unspecified
  C72  Malignant neoplasm of spinal cord, cranial nerves and other parts of central nervous system
    C72.0  Malignant neoplasm: Spinal cord
    C72.1  Malignant neoplasm: Cauda equina
    C72.2  Malignant neoplasm: Olfactory nerve
    C72.3  Malignant neoplasm: Optic nerve
    C72.4  Malignant neoplasm: Acoustic nerve
    C72.5  Malignant neoplasm: Other and unspecified cranial nerves
    C72.8  Malignant neoplasm: Overlapping lesion of brain and other parts of central nervous system
    C72.9  Malignant neoplasm: Central nervous system, unspecified
C73-C75  Malignant neoplasms of thyroid and other endocrine glands
  C73  Malignant neoplasm of thyroid gland
  C74  Malignant neoplasm of adrenal gland
    C74.0  Malignant neoplasm: Cortex of adrenal gland
    C74.1  Malignant neoplasm: Medulla of adrenal gland
    C74.9  Malignant neoplasm: Adrenal gland, unspecified
  C75  Malignant neoplasm of other endocrine glands and related structures
    C75.0  Malignant neoplasm: Parathyroid gland
    C75.1  Malignant neoplasm: Pituitary gland
    C75.2  Malignant neoplasm: Craniopharyngeal duct
    C75.3  Malignant neoplasm: Pineal gland
    C75.4  Malignant neoplasm: Carotid body
    C75.5  Malignant neoplasm: Aortic body and other paraganglia
    C75.8  Malignant neoplasm: Pluriglandular involvement, unspecified
    C75.9  Malignant neoplasm: Endocrine gland, unspecified
C76-C80  Malignant neoplasms of ill-defined, secondary and unspecified sites
  C76  Malignant neoplasm of other and ill-defined sites
    C76.0  Malignant neoplasm of other and ill-defined sites: Head, face and neck
    C76.1  Malignant neoplasm of other and ill-defined sites: Thorax
    C76.2  Malignant neoplasm of other and ill-defined sites: Abdomen
    C76.3  Malignant neoplasm of other and ill-defined sites: Pelvis
    C76.4  Malignant neoplasm of other and ill-defined sites: Upper limb
    C76.5  Malignant neoplasm of other and ill-defined sites: Lower limb
    C76.7  Malignant neoplasm of other and ill-defined sites: Other ill-defined sites
    C76.8  Malignant neoplasm of other and ill-defined sites: Overlapping lesion of other and ill-defined sites
  C77  Secondary and unspecified malignant neoplasm of lymph nodes
    C77.0  Secondary and unspecified malignant neoplasm: Lymph nodes of head, face and neck
    C77.1  Secondary and unspecified malignant neoplasm: Intrathoracic lymph nodes
    C77.2  Secondary and unspecified malignant neoplasm: Intra-abdominal lymph nodes
    C77.3  Secondary and unspecified malignant neoplasm: Axillary and upper limb lymph nodes
    C77.4  Secondary and unspecified malignant neoplasm: Inguinal and lower limb lymph nodes
    C77.5  Secondary and unspecified malignant neoplasm: Intrapelvic lymph nodes
    C77.8  Secondary and unspecified malignant neoplasm: Lymph nodes of multiple regions
    C77.9  Secondary and unspecified malignant neoplasm: Lymph node, unspecified
  C78  Secondary malignant neoplasm of respiratory and digestive organs
    C78.0  Secondary malignant neoplasm of lung
    C78.1  Secondary malignant neoplasm of mediastinum
    C78.2  Secondary malignant neoplasm of pleura
    C78.3  Secondary malignant neoplasm of other and unspecified respiratory organs
    C78.4  Secondary malignant neoplasm of small intestine
    C78.5  Secondary malignant neoplasm of large intestine and rectum
    C78.6  Secondary malignant neoplasm of retroperitoneum and peritoneum
    C78.7  Secondary malignant neoplasm of liver and intrahepatic bile duct
    C78.8  Secondary malignant neoplasm of other and unspecified digestive organs
  C79  Secondary malignant neoplasm of other and unspecified sites
    C79.0  Secondary malignant neoplasm of kidney and renal pelvis
    C79.1  Secondary malignant neoplasm of bladder and other and unspecified urinary organs
    C79.2  Secondary malignant neoplasm of skin
    C79.3  Secondary malignant neoplasm of brain and cerebral meninges
    C79.4  Secondary malignant neoplasm of other and unspecified parts of nervous system
    C79.5  Secondary malignant neoplasm of bone and bone marrow
    C79.6  Secondary malignant neoplasm of ovary
    C79.7  Secondary malignant neoplasm of adrenal gland
    C79.8  Secondary malignant neoplasm of other specified sites
    C79.9  Secondary malignant neoplasm, unspecified site
  C80  Malignant neoplasm, without specification of site
    C80.0  Malignant neoplasm, primary site unknown, so stated
    C80.9  Malignant neoplasm, unspecified
C81-C96  Malignant neoplasms, stated or presumed to be primary, of lymphoid, haematopoietic and related tissue
  C81  Hodgkin lymphoma
    C81.0  Nodular lymphocyte predominant Hodgkin lymphoma
    C81.1  Nodular sclerosis classical Hodgkin lymphoma
    C81.2  Mixed cellularity classical Hodgkin lymphoma
    C81.3  Lymphocyte depleted classical Hodgkin lymphoma
    C81.4  Lymphocyte-rich classical Hodgkin lymphoma
    C81.7  Other classical Hodgkin lymphoma
    C81.9  Hodgkin lymphoma, unspecified
  C82  Follicular lymphoma
    C82.0  Follicular lymphoma grade I
    C82.1  Follicular lymphoma grade II
    C82.2  Follicular lymphoma grade III, unspecified
    C82.3  Follicular lymphoma grade IIIa
    C82.4  Follicular lymphoma grade IIIb
    C82.5  Diffuse follicle centre lymphoma
    C82.6  Cutaneous follicle centre lymphoma
    C82.7  Other types of follicular lymphoma
    C82.9  Follicular lymphoma, unspecified
  C83  Non-follicular lymphoma
    C83.0  Small cell B-cell lymphoma
    C83.1  Mantle cell lymphoma
    C83.3  Diffuse large B-cell lymphoma
    C83.5  Lymphoblastic (diffuse) lymphoma
    C83.7  Burkitt lymphoma
    C83.8  Other non-follicular lymphoma
    C83.9  Non-follicular (diffuse) lymphoma, unspecified
  C84  Mature T/NK-cell lymphomas
    C84.0  Mycosis fungoides
    C84.1  Sézary disease
    C84.4  Peripheral T-cell lymphoma, not classified
    C84.5  Other mature T/NK-cell lymphomas
    C84.6  Anaplastic large cell lymphoma, ALK-positive
    C84.7  Anaplastic large cell lymphoma, ALK-negative
    C84.8  Cutaneous T-cell lymphoma, unspecified
    C84.9  Mature T/NK-cell lymphoma, unspecified
  C85  Other and unspecified types of non-Hodgkin lymphoma
    C85.1  B-cell lymphoma, unspecified
    C85.2  Mediastinal (thymic) large B-cell lymphoma
    C85.7  Other specified types of non-Hodgkin lymphoma
    C85.9  Non-Hodgkin lymphoma, unspecified
  C86  Other specified types of T/NK-cell lymphoma
    C86.0  Extranodal NK/T-cell lymphoma, nasal type
    C86.1  Hepatosplenic T-cell lymphoma
    C86.2  Enteropathy-type (intestinal) T-cell lymphoma
    C86.3  Subcutaneous panniculitis-like T-cell lymphoma
    C86.4  Blastic NK-cell lymphoma
    C86.5  Angioimmunoblastic T-cell lymphoma
    C86.6  Primary cutaneous CD30-positive T-cell proliferations
  C88  Malignant immunoproliferative diseases
    C88.0  Waldenström macroglobulinaemia
    C88.2  Other heavy chain disease
    C88.3  Immunoproliferative small intestinal disease
    C88.4  Extranodal marginal zone B-cell lymphoma of mucosa-associated lymphoid tissue [MALT-lyphoma]
    C88.7  Other malignant immunoproliferative diseases
    C88.9  Malignant immunoproliferative disease, unspecified
  C90  Multiple myeloma and malignant plasma cell neoplasms
    C90.0  Multiple myeloma
    C90.1  Plasma cell leukaemia
    C90.2  Extramedullary plasmacytoma
    C90.3  Solitary plasmacytoma
  C91  Lymphoid leukaemia
    C91.0  Acute lymphoblastic leukaemia [ALL]
    C91.1  Chronic lymphocytic leukaemia of B-cell type
    C91.3  Prolymphocytic leukaemia of B-cell type
    C91.4  Hairy-cell leukaemia
    C91.5  Adult T-cell lymphoma/leukaemia (HTLV-1-associated)
    C91.6  Prolymphocytic leukaemia of T-cell type
    C91.7  Other lymphoid leukaemia
    C91.8  Mature B-cell leukaemia Burkitt-type
    C91.9  Lymphoid leukaemia, unspecified
  C92  Myeloid leukaemia
    C92.0  Acute myeloblastic leukaemia [AML]
    C92.1  Chronic myeloid leukaemia [CML], BCR/ABL-positive
    C92.2  Atypical chronic myeloid leukaemia, BCR/ABL- negative
    C92.3  Myeloid sarcoma
    C92.4  Acute promyelocytic leukaemia [PML]
    C92.5  Acute myelomonocytic leukaemia
    C92.6  Acute myeloid leukaemia with 11q23-abnormality
    C92.7  Other myeloid leukaemia
    C92.8  Acute myeloid leukaemia with multilineage dysplasia
    C92.9  Myeloid leukaemia, unspecified
  C93  Monocytic leukaemia
    C93.0  Acute monoblastic/monocytic leukaemia
    C93.1  Chronic myelomonocytic leukaemia
    C93.3  Juvenile myelomonocytic leukaemia
    C93.7  Other monocytic leukaemia
    C93.9  Monocytic leukaemia, unspecified
  C94  Other leukaemias of specified cell type
    C94.0  Acute erythroid leukaemia
    C94.2  Acute megakaryoblastic leukaemia
    C94.3  Mast cell leukaemia
    C94.4  Acute panmyelosis with myelofibrosis
    C94.6  Myelodysplastic and myeloproliferative disease, not elsewhere classified
    C94.7  Other specified leukaemias
  C95  Leukaemia of unspecified cell type
    C95.0  Acute leukaemia of unspecified cell type
    C95.1  Chronic leukaemia of unspecified cell type
    C95.7  Other leukaemia of unspecified cell type
    C95.9  Leukaemia, unspecified
  C96  Other and unspecified malignant neoplasms of lymphoid, haematopoietic and related tissue
    C96.0  Multifocal and multisystemic (disseminated) Langerhans-cell histiocytosis [Letterer-Siwe disease]
    C96.2  Malignant mast cell tumour
    C96.4  Sarcoma of dendritic cells (accessory cells)
    C96.5  Multifocal and unisystemic Langerhans-cell histiocytosis
    C96.6  Unifocal Langerhans-cell histiocytosis
    C96.7  Other specified malignant neoplasms of lymphoid, haematopoietic and related tissue
    C96.8  Histiocytic sarcoma
    C96.9  Malignant neoplasm of lymphoid, haematopoietic and related tissue, unspecified
C97-C97  Malignant neoplasms of independent (primary) multiple sites
  C97  Malignant neoplasms of independent (primary) multiple sites
D00-D09  In situ neoplasms
  D00  Carcinoma in situ of oral cavity, oesophagus and stomach
    D00.0  Carcinoma in situ: Lip, oral cavity and pharynx
    D00.1  Carcinoma in situ: Oesophagus
    D00.2  Carcinoma in situ: Stomach
  D01  Carcinoma in situ of other and unspecified digestive organs
    D01.0  Carcinoma in situ: Colon
    D01.1  Carcinoma in situ: Rectosigmoid junction
    D01.2  Carcinoma in situ: Rectum
    D01.3  Carcinoma in situ: Anus and anal canal
    D01.4  Carcinoma in situ: Other and unspecified parts of intestine
    D01.5  Carcinoma in situ: Liver, gallbladder and bile ducts
    D01.7  Carcinoma in situ: Other specified digestive organs
    D01.9  Carcinoma in situ: Digestive organ, unspecified
  D02  Carcinoma in situ of middle ear and respiratory system
    D02.0  Carcinoma in situ: Larynx
    D02.1  Carcinoma in situ: Trachea
    D02.2  Carcinoma in situ: Bronchus and lung
    D02.3  Carcinoma in situ: Other parts of respiratory system
    D02.4  Carcinoma in situ: Respiratory system, unspecified
  D03  Melanoma in situ
    D03.0  Melanoma in situ of lip
    D03.1  Melanoma in situ of eyelid, including canthus
    D03.2  Melanoma in situ of ear and external auricular canal
    D03.3  Melanoma in situ of other and unspecified parts of face
    D03.4  Melanoma in situ of scalp and neck
    D03.5  Melanoma in situ of trunk
    D03.6  Melanoma in situ of upper limb, including shoulder
    D03.7  Melanoma in situ of lower limb, including hip
    D03.8  Melanoma in situ of other sites
    D03.9  Melanoma in situ, unspecified
  D04  Carcinoma in situ of skin
    D04.0  Carcinoma in situ: Skin of lip
    D04.1  Carcinoma in situ: Skin of eyelid, including canthus
    D04.2  Carcinoma in situ: Skin of ear and external auricular canal
    D04.3  Carcinoma in situ: Skin of other and unspecified parts of face
    D04.4  Carcinoma in situ: Skin of scalp and neck
    D04.5  Carcinoma in situ: Skin of trunk
    D04.6  Carcinoma in situ: Skin of upper limb, including shoulder
    D04.7  Carcinoma in situ: Skin of lower limb, including hip
    D04.8  Carcinoma in situ: Skin of other sites
    D04.9  Carcinoma in situ: Skin, unspecified
  D05  Carcinoma in situ of breast
    D05.0  Lobular carcinoma in situ
    D05.1  Intraductal carcinoma in situ
    D05.7  Other carcinoma in situ of breast
    D05.9  Carcinoma in situ of breast, unspecified
  D06  Carcinoma in situ of cervix uteri
    D06.0  Carcinoma in situ: Endocervix
    D06.1  Carcinoma in situ: Exocervix
    D06.7  Carcinoma in situ: Other parts of cervix
    D06.9  Carcinoma in situ: Cervix, unspecified
  D07  Carcinoma in situ of other and unspecified genital organs
    D07.0  Carcinoma in situ: Endometrium
    D07.1  Carcinoma in situ: Vulva
    D07.2  Carcinoma in situ: Vagina
    D07.3  Carcinoma in situ: Other and unspecified female genital organs
    D07.4  Carcinoma in situ: Penis
    D07.5  Carcinoma in situ: Prostate
    D07.6  Carcinoma in situ: Other and unspecified male genital organs
  D09  Carcinoma in situ of other and unspecified sites
    D09.0  Carcinoma in situ: Bladder
    D09.1  Carcinoma in situ: Other and unspecified urinary organs
    D09.2  Carcinoma in situ: Eye
    D09.3  Carcinoma in situ: Thyroid and other endocrine glands
    D09.7  Carcinoma in situ of other specified sites
    D09.9  Carcinoma in situ, unspecified
D10-D36  Benign neoplasms
  D10  Benign neoplasm of mouth and pharynx
    D10.0  Benign neoplasm: Lip
    D10.1  Benign neoplasm: Tongue
    D10.2  Benign neoplasm: Floor of mouth
    D10.3  Benign neoplasm: Other and unspecified parts of mouth
    D10.4  Benign neoplasm: Tonsil
    D10.5  Benign neoplasm: Other parts of oropharynx
    D10.6  Benign neoplasm: Nasopharynx
    D10.7  Benign neoplasm: Hypopharynx
    D10.9  Benign neoplasm: Pharynx, unspecified
  D11  Benign neoplasm of major salivary glands
    D11.0  Benign neoplasm: Parotid gland
    D11.7  Benign neoplasm: Other major salivary glands
    D11.9  Benign neoplasm: Major salivary gland, unspecified
  D12  Benign neoplasm of colon, rectum, anus and anal canal
    D12.0  Benign neoplasm: Caecum
    D12.1  Benign neoplasm: Appendix
    D12.2  Benign neoplasm: Ascending colon
    D12.3  Benign neoplasm: Transverse colon
    D12.4  Benign neoplasm: Descending colon
    D12.5  Benign neoplasm: Sigmoid colon
    D12.6  Benign neoplasm: Colon, unspecified
    D12.7  Benign neoplasm: Rectosigmoid junction
    D12.8  Benign neoplasm: Rectum
    D12.9  Benign neoplasm: Anus and anal canal
  D13  Benign neoplasm of other and ill-defined parts of digestive system
    D13.0  Benign neoplasm: Oesophagus
    D13.1  Benign neoplasm: Stomach
    D13.2  Benign neoplasm: Duodenum
    D13.3  Benign neoplasm: Other and unspecified parts of small intestine
    D13.4  Benign neoplasm: Liver
    D13.5  Benign neoplasm: Extrahepatic bile ducts
    D13.6  Benign neoplasm: Pancreas
    D13.7  Benign neoplasm: Endocrine pancreas
    D13.9  Benign neoplasm: Ill-defined sites within the digestive system
  D14  Benign neoplasm of middle ear and respiratory system
    D14.0  Benign neoplasm: Middle ear, nasal cavity and accessory sinuses
    D14.1  Benign neoplasm: Larynx
    D14.2  Benign neoplasm: Trachea
    D14.3  Benign neoplasm: Bronchus and lung
    D14.4  Benign neoplasm: Respiratory system, unspecified
  D15  Benign neoplasm of other and unspecified intrathoracic organs
    D15.0  Benign neoplasm: Thymus
    D15.1  Benign neoplasm: Heart
    D15.2  Benign neoplasm: Mediastinum
    D15.7  Benign neoplasm: Other specified intrathoracic organs
    D15.9  Benign neoplasm: Intrathoracic organ, unspecified
  D16  Benign neoplasm of bone and articular cartilage
    D16.0  Benign neoplasm: Scapula and long bones of upper limb
    D16.1  Benign neoplasm: Short bones of upper limb
    D16.2  Benign neoplasm: Long bones of lower limb
    D16.3  Benign neoplasm: Short bones of lower limb
    D16.4  Benign neoplasm: Bones of skull and face
    D16.5  Benign neoplasm: Lower jaw bone
    D16.6  Benign neoplasm: Vertebral column
    D16.7  Benign neoplasm: Ribs, sternum and clavicle
    D16.8  Benign neoplasm: Pelvic bones, sacrum and coccyx
    D16.9  Benign neoplasm: Bone and articular cartilage, unspecified
  D17  Benign lipomatous neoplasm
    D17.0  Benign lipomatous neoplasm of skin and subcutaneous tissue of head, face and neck
    D17.1  Benign lipomatous neoplasm of skin and subcutaneous tissue of trunk
    D17.2  Benign lipomatous neoplasm of skin and subcutaneous tissue of limbs
    D17.3  Benign lipomatous neoplasm of skin and subcutaneous tissue of other and unspecified sites
    D17.4  Benign lipomatous neoplasm of intrathoracic organs
    D17.5  Benign lipomatous neoplasm of intra-abdominal organs
    D17.6  Benign lipomatous neoplasm of spermatic cord
    D17.7  Benign lipomatous neoplasm of other sites
    D17.9  Benign lipomatous neoplasm, unspecified
  D18  Haemangioma and lymphangioma, any site
    D18.0  Haemangioma, any site
    D18.1  Lymphangioma, any site
  D19  Benign neoplasm of mesothelial tissue
    D19.0  Benign neoplasm: Mesothelial tissue of pleura
    D19.1  Benign neoplasm: Mesothelial tissue of peritoneum
    D19.7  Benign neoplasm: Mesothelial tissue of other sites
    D19.9  Benign neoplasm: Mesothelial tissue, unspecified
  D20  Benign neoplasm of soft tissue of retroperitoneum and peritoneum
    D20.0  Benign neoplasm: Retroperitoneum
    D20.1  Benign neoplasm: Peritoneum
  D21  Other benign neoplasms of connective and other soft tissue
    D21.0  Benign neoplasm: Connective and other soft tissue of head, face and neck
    D21.1  Benign neoplasm: Connective and other soft tissue of upper limb, including shoulder
    D21.2  Benign neoplasm: Connective and other soft tissue of lower limb, including hip
    D21.3  Benign neoplasm: Connective and other soft tissue of thorax
    D21.4  Benign neoplasm: Connective and other soft tissue of abdomen
    D21.5  Benign neoplasm: Connective and other soft tissue of pelvis
    D21.6  Benign neoplasm: Connective and other soft tissue of trunk, unspecified
    D21.9  Benign neoplasm: Connective and other soft tissue, unspecified
  D22  Melanocytic naevi
    D22.0  Melanocytic naevi of lip
    D22.1  Melanocytic naevi of eyelid, including canthus
    D22.2  Melanocytic naevi of ear and external auricular canal
    D22.3  Melanocytic naevi of other and unspecified parts of face
    D22.4  Melanocytic naevi of scalp and neck
    D22.5  Melanocytic naevi of trunk
    D22.6  Melanocytic naevi of upper limb, including shoulder
    D22.7  Melanocytic naevi of lower limb, including hip
    D22.9  Melanocytic naevi, unspecified
  D23  Other benign neoplasms of skin
    D23.0  Benign neoplasm: Skin of lip
    D23.1  Benign neoplasm: Skin of eyelid, including canthus
    D23.2  Benign neoplasm: Skin of ear and external auricular canal
    D23.3  Benign neoplasm: Skin of other and unspecified parts of face
    D23.4  Benign neoplasm: Skin of scalp and neck
    D23.5  Benign neoplasm: Skin of trunk
    D23.6  Benign neoplasm: Skin of upper limb, including shoulder
    D23.7  Benign neoplasm: Skin of lower limb, including hip
    D23.9  Benign neoplasm: Skin, unspecified
  D24  Benign neoplasm of breast
  D25  Leiomyoma of uterus
    D25.0  Submucous leiomyoma of uterus
    D25.1  Intramural leiomyoma of uterus
    D25.2  Subserosal leiomyoma of uterus
    D25.9  Leiomyoma of uterus, unspecified
  D26  Other benign neoplasms of uterus
    D26.0  Other benign neoplasm: Cervix uteri
    D26.1  Other benign neoplasm: Corpus uteri
    D26.7  Other benign neoplasm: Other parts of uterus
    D26.9  Other benign neoplasm: Uterus, unspecified
  D27  Benign neoplasm of ovary
  D28  Benign neoplasm of other and unspecified female genital organs
    D28.0  Benign neoplasm: Vulva
    D28.1  Benign neoplasm: Vagina
    D28.2  Benign neoplasm: Uterine tubes and ligaments
    D28.7  Benign neoplasm: Other specified female genital organs
    D28.9  Benign neoplasm: Female genital organ, unspecified
  D29  Benign neoplasm of male genital organs
    D29.0  Benign neoplasm: Penis
    D29.1  Benign neoplasm: Prostate
    D29.2  Benign neoplasm: Testis
    D29.3  Benign neoplasm: Epididymis
    D29.4  Benign neoplasm: Scrotum
    D29.7  Benign neoplasm: Other male genital organs
    D29.9  Benign neoplasm: Male genital organ, unspecified
  D30  Benign neoplasm of urinary organs
    D30.0  Benign neoplasm: Kidney
    D30.1  Benign neoplasm: Renal pelvis
    D30.2  Benign neoplasm: Ureter
    D30.3  Benign neoplasm: Bladder
    D30.4  Benign neoplasm: Urethra
    D30.7  Benign neoplasm: Other urinary organs
    D30.9  Benign neoplasm: Urinary organ, unspecified
  D31  Benign neoplasm of eye and adnexa
    D31.0  Benign neoplasm: Conjunctiva
    D31.1  Benign neoplasm: Cornea
    D31.2  Benign neoplasm: Retina
    D31.3  Benign neoplasm: Choroid
    D31.4  Benign neoplasm: Ciliary body
    D31.5  Benign neoplasm: Lacrimal gland and duct
    D31.6  Benign neoplasm: Orbit, unspecified
    D31.9  Benign neoplasm: Eye, unspecified
  D32  Benign neoplasm of meninges
    D32.0  Benign neoplasm: Cerebral meninges
    D32.1  Benign neoplasm: Spinal meninges
    D32.9  Benign neoplasm: Meninges, unspecified
  D33  Benign neoplasm of brain and other parts of central nervous system
    D33.0  Benign neoplasm: Brain, supratentorial
    D33.1  Benign neoplasm: Brain, infratentorial
    D33.2  Benign neoplasm: Brain, unspecified
    D33.3  Benign neoplasm: Cranial nerves
    D33.4  Benign neoplasm: Spinal cord
    D33.7  Benign neoplasm: Other specified parts of central nervous system
    D33.9  Benign neoplasm: Central nervous system, unspecified
  D34  Benign neoplasm of thyroid gland
  D35  Benign neoplasm of other and unspecified endocrine glands
    D35.0  Benign neoplasm: Adrenal gland
    D35.1  Benign neoplasm: Parathyroid gland
    D35.2  Benign neoplasm: Pituitary gland
    D35.3  Benign neoplasm: Craniopharyngeal duct
    D35.4  Benign neoplasm: Pineal gland
    D35.5  Benign neoplasm: Carotid body
    D35.6  Benign neoplasm: Aortic body and other paraganglia
    D35.7  Benign neoplasm: Other specified endocrine glands
    D35.8  Benign neoplasm: Pluriglandular involvement
    D35.9  Benign neoplasm: Endocrine gland, unspecified
  D36  Benign neoplasm of other and unspecified sites
    D36.0  Benign neoplasm: Lymph nodes
    D36.1  Benign neoplasm: Peripheral nerves and autonomic nervous system
    D36.7  Benign neoplasm: Other specified sites
    D36.9  Benign neoplasm: Benign neoplasm of unspecified site
D37-D48  Neoplasms of uncertain or unknown behaviour
  D37  Neoplasm of uncertain or unknown behaviour of oral cavity and digestive organs
    D37.0  Neoplasm of uncertain or unknown behaviour: Lip, oral cavity and pharynx
    D37.1  Neoplasm of uncertain or unknown behaviour: Stomach
    D37.2  Neoplasm of uncertain or unknown behaviour: Small intestine
    D37.3  Neoplasm of uncertain or unknown behaviour: Appendix
    D37.4  Neoplasm of uncertain or unknown behaviour: Colon
    D37.5  Neoplasm of uncertain or unknown behaviour: Rectum
    D37.6  Neoplasm of uncertain or unknown behaviour: Liver, gallbladder and bile ducts
    D37.7  Neoplasm of uncertain or unknown behaviour: Other digestive organs
    D37.9  Neoplasm of uncertain or unknown behaviour: Digestive organ, unspecified
  D38  Neoplasm of uncertain or unknown behaviour of middle ear and respiratory and intrathoracic organs
    D38.0  Neoplasm of uncertain or unknown behaviour: Larynx
    D38.1  Neoplasm of uncertain or unknown behaviour: Trachea, bronchus and lung
    D38.2  Neoplasm of uncertain or unknown behaviour: Pleura
    D38.3  Neoplasm of uncertain or unknown behaviour: Mediastinum
    D38.4  Neoplasm of uncertain or unknown behaviour: Thymus
    D38.5  Neoplasm of uncertain or unknown behaviour: Other respiratory organs
    D38.6  Neoplasm of uncertain or unknown behaviour: Respiratory organ, unspecified
  D39  Neoplasm of uncertain or unknown behaviour of female genital organs
    D39.0  Neoplasm of uncertain or unknown behaviour: Uterus
    D39.1  Neoplasm of uncertain or unknown behaviour: Ovary
    D39.2  Neoplasm of uncertain or unknown behaviour: Placenta
    D39.7  Neoplasm of uncertain or unknown behaviour: Other female genital organs
    D39.9  Neoplasm of uncertain or unknown behaviour: Female genital organ, unspecified
  D40  Neoplasm of uncertain or unknown behaviour of male genital organs
    D40.0  Neoplasm of uncertain or unknown behaviour: Prostate
    D40.1  Neoplasm of uncertain or unknown behaviour: Testis
    D40.7  Neoplasm of uncertain or unknown behaviour: Other male genital organs
    D40.9  Neoplasm of uncertain or unknown behaviour: Male genital organ, unspecified
  D41  Neoplasm of uncertain or unknown behaviour of urinary organs
    D41.0  Neoplasm of uncertain or unknown behaviour: Kidney
    D41.1  Neoplasm of uncertain or unknown behaviour: Renal pelvis
    D41.2  Neoplasm of uncertain or unknown behaviour: Ureter
    D41.3  Neoplasm of uncertain or unknown behaviour: Urethra
    D41.4  Neoplasm of uncertain or unknown behaviour: Bladder
    D41.7  Neoplasm of uncertain or unknown behaviour: Other urinary organs
    D41.9  Neoplasm of uncertain or unknown behaviour: Urinary organ, unspecified
  D42  Neoplasm of uncertain or unknown behaviour of meninges
    D42.0  Neoplasm of uncertain or unknown behaviour: Cerebral meninges
    D42.1  Neoplasm of uncertain or unknown behaviour: Spinal meninges
    D42.9  Neoplasm of uncertain or unknown behaviour: Meninges, unspecified
  D43  Neoplasm of uncertain or unknown behaviour of brain and central nervous system
    D43.0  Neoplasm of uncertain or unknown behaviour: Brain, supratentorial
    D43.1  Neoplasm of uncertain or unknown behaviour: Brain, infratentorial
    D43.2  Neoplasm of uncertain or unknown behaviour: Brain, unspecified
    D43.3  Neoplasm of uncertain or unknown behaviour: Cranial nerves
    D43.4  Neoplasm of uncertain or unknown behaviour: Spinal cord
    D43.7  Neoplasm of uncertain or unknown behaviour: Other parts of central nervous system
    D43.9  Neoplasm of uncertain or unknown behaviour: Central nervous system, unspecified
  D44  Neoplasm of uncertain or unknown behaviour of endocrine glands
    D44.0  Neoplasm of uncertain or unknown behaviour: Thyroid gland
    D44.1  Neoplasm of uncertain or unknown behaviour: Adrenal gland
    D44.2  Neoplasm of uncertain or unknown behaviour: Parathyroid gland
    D44.3  Neoplasm of uncertain or unknown behaviour: Pituitary gland
    D44.4  Neoplasm of uncertain or unknown behaviour: Craniopharyngeal duct
    D44.5  Neoplasm of uncertain or unknown behaviour: Pineal gland
    D44.6  Neoplasm of uncertain or unknown behaviour: Carotid body
    D44.7  Neoplasm of uncertain or unknown behaviour: Aortic body and other paraganglia
    D44.8  Neoplasm of uncertain or unknown behaviour: Pluriglandular involvement
    D44.9  Neoplasm of uncertain or unknown behaviour: Endocrine gland, unspecified
  D45  Polycythaemia vera
  D46  Myelodysplastic syndromes
    D46.0  Refractory anaemia without ringed sideroblasts, so stated
    D46.1  Refractory anaemia with ringed sideroblasts
    D46.2  Refractory anaemia with excess of blasts
    D46.4  Refractory anaemia, unspecified
    D46.5  Refractory anaemia with multi-lineage dysplasia
    D46.6  Myelodysplastic syndrome with isolated del(5q) chromosomal abnormality
    D46.7  Other myelodysplastic syndromes
    D46.9  Myelodysplastic syndrome, unspecified
  D47  Other neoplasms of uncertain or unknown behaviour of lymphoid, haematopoietic and related tissue
    D47.0  Histiocytic and mast cell tumours of uncertain and unknown behaviour
    D47.1  Chronic myeloproliferative disease
    D47.2  Monoclonal gammopathy of undetermined significance (MGUS)
    D47.3  Essential (haemorrhagic) thrombocythaemia
    D47.4  Osteomyelofibrosis
    D47.5  Chronic eosinophilic leukaemia [hypereosinophilic syndrome]
    D47.7  Other specified neoplasms of uncertain or unknown behaviour of lymphoid, haematopoietic and related tissue
    D47.9  Neoplasm of uncertain or unknown behaviour of lymphoid, haematopoietic and related tissue, unspecified
  D48  Neoplasm of uncertain or unknown behaviour of other and unspecified sites
    D48.0  Neoplasm of uncertain or unknown behaviour: Bone and articular cartilage
    D48.1  Neoplasm of uncertain or unknown behaviour: Connective and other soft tissue
    D48.2  Neoplasm of uncertain or unknown behaviour: Peripheral nerves and autonomic nervous system
    D48.3  Neoplasm of uncertain or unknown behaviour: Retroperitoneum
    D48.4  Neoplasm of uncertain or unknown behaviour: Peritoneum
    D48.5  Neoplasm of uncertain or unknown behaviour: Skin
    D48.6  Neoplasm of uncertain or unknown behaviour: Breast
    D48.7  Neoplasm of uncertain or unknown behaviour: Other specified sites
    D48.9  Neoplasm of uncertain or unknown behaviour: Neoplasm of uncertain or unknown behaviour, unspecified

3. Diseases of the blood and blood-forming organs and certain disorders involving the immune mechanism (D50-D89)
D50-D53  Nutritional anaemias
  D50  Iron deficiency anaemia
    D50.0  Iron deficiency anaemia secondary to blood loss (chronic)
    D50.1  Sideropenic dysphagia
    D50.8  Other iron deficiency anaemias
    D50.9  Iron deficiency anaemia, unspecified
  D51  Vitamin B12 deficiency anaemia
    D51.0  Vitamin B12 deficiency anaemia due to intrinsic factor deficiency
    D51.1  Vitamin B12 deficiency anaemia due to selective vitamin B12 malabsorption with proteinuria
    D51.2  Transcobalamin II deficiency
    D51.3  Other dietary vitamin B12 deficiency anaemia
    D51.8  Other vitamin B12 deficiency anaemias
    D51.9  Vitamin B12 deficiency anaemia, unspecified
  D52  Folate deficiency anaemia
    D52.0  Dietary folate deficiency anaemia
    D52.1  Drug-induced folate deficiency anaemia
    D52.8  Other folate deficiency anaemias
    D52.9  Folate deficiency anaemia, unspecified
  D53  Other nutritional anaemias
    D53.0  Protein deficiency anaemia
    D53.1  Other megaloblastic anaemias, not elsewhere classified
    D53.2  Scorbutic anaemia
    D53.8  Other specified nutritional anaemias
    D53.9  Nutritional anaemia, unspecified
D55-D59  Haemolytic anaemias
  D55  Anaemia due to enzyme disorders
    D55.0  Anaemia due to glucose-6-phosphate dehydrogenase [G6PD] deficiency
    D55.1  Anaemia due to other disorders of glutathione metabolism
    D55.2  Anaemia due to disorders of glycolytic enzymes
    D55.3  Anaemia due to disorders of nucleotide metabolism
    D55.8  Other anaemias due to enzyme disorders
    D55.9  Anaemia due to enzyme disorder, unspecified
  D56  Thalassaemia
    D56.0  Alpha thalassaemia
    D56.1  Beta thalassaemia
    D56.2  Delta-beta thalassaemia
    D56.3  Thalassaemia trait
    D56.4  Hereditary persistence of fetal haemoglobin [HPFH]
    D56.8  Other thalassaemias
    D56.9  Thalassaemia, unspecified
  D57  Sickle-cell disorders
    D57.0  Sickle-cell anaemia with crisis
    D57.1  Sickle-cell anaemia without crisis
    D57.2  Double heterozygous sickling disorders
    D57.3  Sickle-cell trait
    D57.8  Other sickle-cell disorders
  D58  Other hereditary haemolytic anaemias
    D58.0  Hereditary spherocytosis
    D58.1  Hereditary elliptocytosis
    D58.2  Other haemoglobinopathies
    D58.8  Other specified hereditary haemolytic anaemias
    D58.9  Hereditary haemolytic anaemia, unspecified
  D59  Acquired haemolytic anaemia
    D59.0  Drug-induced autoimmune haemolytic anaemia
    D59.1  Other autoimmune haemolytic anaemias
    D59.2  Drug-induced nonautoimmune haemolytic anaemia
    D59.3  Haemolytic-uraemic syndrome
    D59.4  Other nonautoimmune haemolytic anaemias
    D59.5  Paroxysmal nocturnal haemoglobinuria [Marchiafava-Micheli]
    D59.6  Haemoglobinuria due to haemolysis from other external causes
    D59.8  Other acquired haemolytic anaemias
    D59.9  Acquired haemolytic anaemia, unspecified
D60-D64  Aplastic and other anaemias
  D60  Acquired pure red cell aplasia [erythroblastopenia]
    D60.0  Chronic acquired pure red cell aplasia
    D60.1  Transient acquired pure red cell aplasia
    D60.8  Other acquired pure red cell aplasias
    D60.9  Acquired pure red cell aplasia, unspecified
  D61  Other aplastic anaemias
    D61.0  Constitutional aplastic anaemia
    D61.1  Drug-induced aplastic anaemia
    D61.2  Aplastic anaemia due to other external agents
    D61.3  Idiopathic aplastic anaemia
    D61.8  Other specified aplastic anaemias
    D61.9  Aplastic anaemia, unspecified
  D62  Acute posthaemorrhagic anaemia
  D63  Anaemia in chronic diseases classified elsewhere
    D63.0  Anaemia in neoplastic disease
    D63.8  Anaemia in other chronic diseases classified elsewhere
  D64  Other anaemias
    D64.0  Hereditary sideroblastic anaemia
    D64.1  Secondary sideroblastic anaemia due to disease
    D64.2  Secondary sideroblastic anaemia due to drugs and toxins
    D64.3  Other sideroblastic anaemias
    D64.4  Congenital dyserythropoietic anaemia
    D64.8  Other specified anaemias
    D64.9  Anaemia, unspecified
D65-D69  Coagulation defects, purpura and other haemorrhagic conditions
  D65  Disseminated intravascular coagulation [defibrination syndrome]
  D66  Hereditary factor VIII deficiency
  D67  Hereditary factor IX deficiency
  D68  Other coagulation defects
    D68.0  Von Willebrand disease
    D68.1  Hereditary factor XI deficiency
    D68.2  Hereditary deficiency of other clotting factors
    D68.3  Haemorrhagic disorder due to circulating anticoagulants
    D68.4  Acquired coagulation factor deficiency
    D68.5  Primary Thrombophilia
    D68.6  Other Thrombophilia
    D68.8  Other specified coagulation defects
    D68.9  Coagulation defect, unspecified
  D69  Purpura and other haemorrhagic conditions
    D69.0  Allergic purpura
    D69.1  Qualitative platelet defects
    D69.2  Other nonthrombocytopenic purpura
    D69.3  Idiopathic thrombocytopenic purpura
    D69.4  Other primary thrombocytopenia
    D69.5  Secondary thrombocytopenia
    D69.6  Thrombocytopenia, unspecified
    D69.8  Other specified haemorrhagic conditions
    D69.9  Haemorrhagic condition, unspecified
D70-D77  Other diseases of blood and blood-forming organs
  D70  Agranulocytosis
  D71  Functional disorders of polymorphonuclear neutrophils
  D72  Other disorders of white blood cells
    D72.0  Genetic anomalies of leukocytes
    D72.1  Eosinophilia
    D72.8  Other specified disorders of white blood cells
    D72.9  Disorder of white blood cells, unspecified
  D73  Diseases of spleen
    D73.0  Hyposplenism
    D73.1  Hypersplenism
    D73.2  Chronic congestive splenomegaly
    D73.3  Abscess of spleen
    D73.4  Cyst of spleen
    D73.5  Infarction of spleen
    D73.8  Other diseases of spleen
    D73.9  Disease of spleen, unspecified
  D74  Methaemoglobinaemia
    D74.0  Congenital methaemoglobinaemia
    D74.8  Other methaemoglobinaemias
    D74.9  Methaemoglobinaemia, unspecified
  D75  Other diseases of blood and blood-forming organs
    D75.0  Familial erythrocytosis
    D75.1  Secondary polycythaemia
    D75.8  Other specified diseases of blood and blood-forming organs
    D75.9  Disease of blood and blood-forming organs, unspecified
  D76  Other specified diseases with participation of lymphoreticular and reticulohistiocytic tissue
    D76.1  Haemophagocytic lymphohistiocytosis
    D76.2  Haemophagocytic syndrome, infection-associated
    D76.3  Other histiocytosis syndromes
  D77  Other disorders of blood and blood-forming organs in diseases classified elsewhere
D80-D89  Certain disorders involving the immune mechanism
  D80  Immunodeficiency with predominantly antibody defects
    D80.0  Hereditary hypogammaglobulinaemia
    D80.1  Nonfamilial hypogammaglobulinaemia
    D80.2  Selective deficiency of immunoglobulin A [IgA]
    D80.3  Selective deficiency of immunoglobulin G [IgG] subclasses
    D80.4  Selective deficiency of immunoglobulin M [IgM]
    D80.5  Immunodeficiency with increased immunoglobulin M [IgM]
    D80.6  Antibody deficiency with near-normal immunoglobulins or with hyperimmunoglobulinaemia
    D80.7  Transient hypogammaglobulinaemia of infancy
    D80.8  Other immunodeficiencies with predominantly antibody defects
    D80.9  Immunodeficiency with predominantly antibody defects, unspecified
  D81  Combined immunodeficiencies
    D81.0  Severe combined immunodeficiency [SCID] with reticular dysgenesis
    D81.1  Severe combined immunodeficiency [SCID] with low T- and B-cell numbers
    D81.2  Severe combined immunodeficiency [SCID] with low or normal B-cell numbers
    D81.3  Adenosine deaminase [ADA] deficiency
    D81.4  Nezelof syndrome
    D81.5  Purine nucleoside phosphorylase [PNP] deficiency
    D81.6  Major histocompatibility complex class I deficiency
    D81.7  Major histocompatibility complex class II deficiency
    D81.8  Other combined immunodeficiencies
    D81.9  Combined immunodeficiency, unspecified
  D82  Immunodeficiency associated with other major defects
    D82.0  Wiskott-Aldrich syndrome
    D82.1  Di George syndrome
    D82.2  Immunodeficiency with short-limbed stature
    D82.3  Immunodeficiency following hereditary defective response to Epstein-Barr virus
    D82.4  Hyperimmunoglobulin E [IgE] syndrome
    D82.8  Immunodeficiency associated with other specified major defects
    D82.9  Immunodeficiency associated with major defect, unspecified
  D83  Common variable immunodeficiency
    D83.0  Common variable immunodeficiency with predominant abnormalities of B-cell numbers and function
    D83.1  Common variable immunodeficiency with predominant immunoregulatory T-cell disorders
    D83.2  Common variable immunodeficiency with autoantibodies to B- or T-cells
    D83.8  Other common variable immunodeficiencies
    D83.9  Common variable immunodeficiency, unspecified
  D84  Other immunodeficiencies
    D84.0  Lymphocyte function antigen-1 [LFA-1] defect
    D84.1  Defects in the complement system
    D84.8  Other specified immunodeficiencies
    D84.9  Immunodeficiency, unspecified
  D86  Sarcoidosis
    D86.0  Sarcoidosis of lung
    D86.1  Sarcoidosis of lymph nodes
    D86.2  Sarcoidosis of lung with sarcoidosis of lymph nodes
    D86.3  Sarcoidosis of skin
    D86.8  Sarcoidosis of other and combined sites
    D86.9  Sarcoidosis, unspecified
  D89  Other disorders involving the immune mechanism, not elsewhere classified
    D89.0  Polyclonal hypergammaglobulinaemia
    D89.1  Cryoglobulinaemia
    D89.2  Hypergammaglobulinaemia, unspecified
    D89.3  Immune reconstitution syndrome
    D89.8  Other specified disorders involving the immune mechanism, not elsewhere classified
    D89.9  Disorder involving the immune mechanism, unspecified

4. Endocrine, nutritional and metabolic diseases (E00-E90)
E00-E07  Disorders of thyroid gland
  E00  Congenital iodine-deficiency syndrome
    E00.0  Congenital iodine-deficiency syndrome, neurological type
    E00.1  Congenital iodine-deficiency syndrome, myxoedematous type
    E00.2  Congenital iodine-deficiency syndrome, mixed type
    E00.9  Congenital iodine-deficiency syndrome, unspecified
  E01  Iodine-deficiency-related thyroid disorders and allied conditions
    E01.0  Iodine-deficiency-related diffuse (endemic) goitre
    E01.1  Iodine-deficiency-related multinodular (endemic) goitre
    E01.2  Iodine-deficiency-related (endemic) goitre, unspecified
    E01.8  Other iodine-deficiency-related thyroid disorders and allied conditions
  E02  Subclinical iodine-deficiency hypothyroidism
  E03  Other hypothyroidism
    E03.0  Congenital hypothyroidism with diffuse goitre
    E03.1  Congenital hypothyroidism without goitre
    E03.2  Hypothyroidism due to medicaments and other exogenous substances
    E03.3  Postinfectious hypothyroidism
    E03.4  Atrophy of thyroid (acquired)
    E03.5  Myxoedema coma
    E03.8  Other specified hypothyroidism
    E03.9  Hypothyroidism, unspecified
  E04  Other nontoxic goitre
    E04.0  Nontoxic diffuse goitre
    E04.1  Nontoxic single thyroid nodule
    E04.2  Nontoxic multinodular goitre
    E04.8  Other specified nontoxic goitre
    E04.9  Nontoxic goitre, unspecified
  E05  Thyrotoxicosis [hyperthyroidism]
    E05.0  Thyrotoxicosis with diffuse goitre
